Prkcg
Organism: Mus musculus
Protein name: Protein kinase C gamma type

Ligands in cell-cell communication lists:
- Rgs2 (Regulator of G protein signaling 2): listed by Ding 2016